# 1D-myo-Inositol 1,3,4,5,6-pentakisphosphate
KEGG compound C01284
Also called: D-myo-Inositol 1,3,4,5,6-pentakisphosphate; Inositol 1,3,4,5,6-pentakisphosphate

Properties
* Formula: C6H17O21P5
* Exact mass: 579.8950
* Mol weight: 580.06

Reactions
* ATP + 1D-myo-Inositol 1,3,4,6-tetrakisphosphate <=> ADP + 1D-myo-Inositol 1,3,4,5,6-pentakisphosphate (R03478, EC 2.7.1.140)
* ATP + 1D-myo-Inositol 3,4,5,6-tetrakisphosphate <=> ADP + 1D-myo-Inositol 1,3,4,5,6-pentakisphosphate (R03479, EC 2.7.1.134)
* Phytic acid + ADP <=> 1D-myo-Inositol 1,3,4,5,6-pentakisphosphate + ATP (R05202, EC 2.7.1.158)
* ATP + 1D-myo-Inositol 1,4,5,6-tetrakisphosphate <=> ADP + 1D-myo-Inositol 1,3,4,5,6-pentakisphosphate (R05801, EC 2.7.1.151)
* 2 ATP + D-myo-Inositol 1,4,5-trisphosphate <=> 2 ADP + 1D-myo-Inositol 1,3,4,5,6-pentakisphosphate (R10065, EC 2.7.1.151)
* ATP + 1D-myo-Inositol 1,3,4,5-tetrakisphosphate <=> ADP + 1D-myo-Inositol 1,3,4,5,6-pentakisphosphate (R10953, EC 2.7.1.151)

Pathways
* Inositol phosphate metabolism (map00562)
* Metabolic pathways (map01100)
* Phosphatidylinositol signaling system (map04070)

Modules
* Inositol phosphate metabolism, Ins(1,3,4)P3 => phytate (M00132)

Cross-references
* PubChem: 4503
* ChEBI: 16322
* PDB-CCD: 5MY[PDBj]
* J-GLOBAL: J493.218H
